Reaction: D-glycerate:NAD+ 2-oxidoreductase
KEGG reaction R01388

Equation:
D-Glycerate + NAD+ <=> Hydroxypyruvate + NADH + H+

Compounds:
- NAD+ (C00003, C21H28N7O14P2)
- NADH (C00004, C21H29N7O14P2)
- H+ (C00080, H)
- Hydroxypyruvate (C00168, C3H4O4)
- D-Glycerate (C00258, C3H6O4)

Substrate-product pairs:
- NAD+ / NADH (RC00001)
- Hydroxypyruvate / D-Glycerate (RC00031)

Pathways:
- Glycine, serine and threonine metabolism (map00260)
- Glyoxylate and dicarboxylate metabolism (map00630)
- Methane metabolism (map00680)
- Metabolic pathways (map01100)
- Biosynthesis of secondary metabolites (map01110)
- Microbial metabolism in diverse environments (map01120)
- Carbon metabolism (map01200)

Modules:
- Formaldehyde assimilation, serine pathway (M00346)
- Photorespiration (M00532)

Enzymes:
- glyoxylate reductase (EC 1.1.1.26)
- glycerate dehydrogenase (EC 1.1.1.29)
- hydroxypyruvate reductase (EC 1.1.1.81)

Orthologs:
- glyoxylate reductase (gyaR, GOR1, K00015): budding yeast GOR1
- glycerate dehydrogenase (hprA, K00018)
- glyoxylate/hydroxypyruvate reductase (GRHPR, K00049): human GRHPR
- glyoxylate/hydroxypyruvate/2-ketogluconate reductase (ghrB, K00090): E. coli ghrB
- glyoxylate/hydroxypyruvate reductase (ghrA, K12972): E. coli ghrA
- glycerate dehydrogenase (HPR1, K15893): Arabidopsis HPR
- glyoxylate/hydroxypyruvate reductase (HPR2_3, K15919): Arabidopsis HPR3, AT1G79870
- hydroxypyruvate reductase (K22982)

Comment:
- NADP+ (see R01392)

Cross-references:
- RHEA: 17908
